MNXR184332: reaction in the MetaNetX namespace

Reaction: 6-deoxycathasterone (MNXM1371645) + Reduced flavin (MNXM728242) + O2 (MNXM735438) = Flavin (MNXM729101) + 6-deoxoteasterone (MNXM735212) + H2O (WATER)
Not balanced or not checked.
Compounds:
- 6-deoxycathasterone (MNXM1371645; chebi:20714), C28H50O2, charge 0, SMILES CC(C)[C@H](C)C[C@H](O)[C@@H](C)[C@H]1CC[C@H]2[C@@H]3CC[C@H]4C[C@@H](O)CC[C@]4(C)[C@H]3CC[C@]12C
- Reduced flavin (MNXM728242; seedM:cpd21035), C12H11N4O2*, charge 0, SMILES [*]N1C2=CC(C)=C(C)C=C2NC2C(=O)NC(=O)N=C21
- O2 (MNXM735438; chebi:15379), O2, charge 0, SMILES O=O
- Flavin (MNXM729101; seedM:cpd11630), C12H9N4O2*, charge 0, SMILES [*]N1C2=CC(C)=C(C)C=C2N=C2C(=O)NC(=O)N=C21
- 6-deoxoteasterone (MNXM735212; chebi:20716), C28H50O3, charge 0, SMILES CC(C)[C@H](C)[C@@H](O)[C@H](O)[C@@H](C)[C@H]1CC[C@H]2[C@@H]3CC[C@H]4C[C@@H](O)CC[C@]4(C)[C@H]3CC[C@]12C
- H2O (WATER; mnx:WATER), H2O, charge 0, SMILES [H]O[H]

The same reaction in each source database:
- ModelSEED rxn41951: O2 + 6-Deoxocathasterone + Reduced flavin = H2O + H+ + Flavin + 6-Deoxoteasterone
